4-(2-(4-chlorophenyl)ethyl)-1-piperidinecarboxylic acid 2-(methylamino)-2-oxoethyl ester
Mus musculus, Comparative Toxicogenomics Database, MeSH C000596174

4-(2-(4-chlorophenyl)ethyl)-1-piperidinecarboxylic acid 2-(methylamino)-2-oxoethyl ester results in decreased activity of protein:
- Faah, Mgll (PMID 27307500)

Effects on cell and tissue processes:
- [3-(2-hydroxy-4-(1,1-dimethylheptyl)phenyl)-4-(3-hydroxypropyl)cyclohexanol binds to and results in increased associative learning] which results in increased susceptibility to 4-(2-(4-chlorophenyl)ethyl)-1-piperidinecarboxylic acid 2-(methylamino)-2-oxoethyl ester (PMID 27307500)
- 4-(2-(4-chlorophenyl)ethyl)-1-piperidinecarboxylic acid 2-(methylamino)-2-oxoethyl ester results in increased associative learning (PMID 27307500)
- [4-(2-(4-chlorophenyl)ethyl)-1-piperidinecarboxylic acid 2-(methylamino)-2-oxoethyl ester results in increased associative learning] which results in increased susceptibility to 3-(2-hydroxy-4-(1,1-dimethylheptyl)phenyl)-4-(3-hydroxypropyl)cyclohexanol (PMID 27307500)
- [4-(2-(4-chlorophenyl)ethyl)-1-piperidinecarboxylic acid 2-(methylamino)-2-oxoethyl ester results in increased associative learning] which results in increased susceptibility to JZL 184 (PMID 27307500)
- [4-(2-(4-chlorophenyl)ethyl)-1-piperidinecarboxylic acid 2-(methylamino)-2-oxoethyl ester results in increased associative learning] which results in increased susceptibility to JZL195 (PMID 27307500)
- [4-(2-(4-chlorophenyl)ethyl)-1-piperidinecarboxylic acid 2-(methylamino)-2-oxoethyl ester results in increased associative learning] which results in increased susceptibility to MJN110 (PMID 27307500)
- [[FAAH gene mutant form results in decreased metabolism of anandamide] which results in increased associative learning] inhibits the reaction [4-(2-(4-chlorophenyl)ethyl)-1-piperidinecarboxylic acid 2-(methylamino)-2-oxoethyl ester results in increased motor behavior] (PMID 27307500)
- [[FAAH gene mutant form results in decreased metabolism of anandamide] which results in increased associative learning] which results in increased susceptibility to 4-(2-(4-chlorophenyl)ethyl)-1-piperidinecarboxylic acid 2-(methylamino)-2-oxoethyl ester (PMID 27307500)
- Rimonabant inhibits the reaction [4-(2-(4-chlorophenyl)ethyl)-1-piperidinecarboxylic acid 2-(methylamino)-2-oxoethyl ester results in increased associative learning] (PMID 27307500)
- Rimonabant inhibits the reaction [[4-(2-(4-chlorophenyl)ethyl)-1-piperidinecarboxylic acid 2-(methylamino)-2-oxoethyl ester results in increased associative learning] which results in increased susceptibility to 3-(2-hydroxy-4-(1,1-dimethylheptyl)phenyl)-4-(3-hydroxypropyl)cyclohexanol] (PMID 27307500)
- Rimonabant inhibits the reaction [[4-(2-(4-chlorophenyl)ethyl)-1-piperidinecarboxylic acid 2-(methylamino)-2-oxoethyl ester results in increased associative learning] which results in increased susceptibility to JZL 184] (PMID 27307500)
- Rimonabant inhibits the reaction [[4-(2-(4-chlorophenyl)ethyl)-1-piperidinecarboxylic acid 2-(methylamino)-2-oxoethyl ester results in increased associative learning] which results in increased susceptibility to JZL195] (PMID 27307500)
- Rimonabant inhibits the reaction [[4-(2-(4-chlorophenyl)ethyl)-1-piperidinecarboxylic acid 2-(methylamino)-2-oxoethyl ester results in increased associative learning] which results in increased susceptibility to MJN110] (PMID 27307500)
